# METTL3-METTL14-WTAP complex

Organism: Homo sapiens
Source: CORUM
Cell line: HEK293 cells
Purification: anti tag coimmunoprecipitation
Reference: PMID 24407421

RNA N6-adenosine methyltransferase complex consisting of Wilms’ tumor 1-associating protein (WTAP), methyltransferase like 3 (METTL3), and METTL14 positively controls adipogenesis by promoting cell cycle transition in mitotic clonal expansion during adipogenesis.

Subunits (3):
- WTAP (WT1 associated protein): Pre-mRNA-splicing regulator WTAP
- METTL14 (methyltransferase 14, N6-adenosine-methyltransferase non-catalytic subunit): N(6)-adenosine-methyltransferase non-catalytic subunit METTL14
- METTL3 (methyltransferase 3, N6-adenosine-methyltransferase complex catalytic subunit): N(6)-adenosine-methyltransferase catalytic subunit METTL3

Functions: nucleus; meiotic cell cycle phase transition; adipose tissue development
Disease: Wtap heterozygous knockout mice are protected from diet-induced obesity with smaller size and number of adipocytes, leading to improved insulin sensitivity.
